Ortholog: mRNA m6A methyltransferase non-catalytic subunit
KEGG ortholog K23960
Symbol: METTL14

[Functional classification]
  KEGG Orthology (KO) > Brite Hierarchies > Protein families: genetic information processing > Messenger RNA biogenesis
  Messenger RNA biogenesis > Eukaryotic type > mRNA processing factors > 3' end processing > N6-methyltransferase complex

[Genes in model organisms]
  Homo sapiens (human): METTL14
  Mus musculus (house mouse): Mettl14
  Drosophila melanogaster (fruit fly): Mettl14
  Saccharomyces cerevisiae (budding yeast): KAR4
  Arabidopsis thaliana (thale cress): EMB1691
  Rattus norvegicus (rat): Mettl14
  Danio rerio (zebrafish): mettl14
  Oryza sativa japonica (Japanese rice): 4324378, 4348759

[References]
  Liu J et al. A METTL3-METTL14 complex mediates mammalian nuclear RNA N6-adenosine methylation. Nat Chem Biol 10:93-5 (2014) PMID:24316715
